MNXR165574: dolichylphosphate-mannose phosphodiesterase

Reaction: D-mannose + a di-trans,poly-cis-dolichyl phosphate = a di-trans,poly-cis-dolichyl beta-D-mannosyl phosphate + H2O
Not balanced or not checked.
Compounds:
- D-mannose (MNXM1364107; chebi:4208), C6H12O6, charge 0, SMILES OC[C@H]1OC(O)[C@@H](O)[C@@H](O)[C@@H]1O
- a di-trans,poly-cis-dolichyl phosphate (MNXM1560871; rheaP:19498)
- a di-trans,poly-cis-dolichyl beta-D-mannosyl phosphate (MNXM1560874; rheaP:19501)
- H2O (WATER; mnx:WATER), H2O, charge 0, SMILES [H]O[H]
EC numbers: 3.1.4.49 (dolichylphosphate-mannose phosphodiesterase)

The same reaction in each source database:
- Rhea 12989: a di-trans,poly-cis-dolichyl beta-D-mannosyl phosphate + H2O = D-mannose + a di-trans,poly-cis-dolichyl phosphate + H(+)
